MNXR156189: Estrone-Sulphate Transport by ABCa8

Reaction: H(+) (MNXM1) [side 1] + ADP (MNXM40333) [side 1] + estrone 3-sulfate (MNXM727399) [side 1] + phosphate (MNXM9) [side 1] = ATP (MNXM3) [side 1] + estrone 3-sulfate (MNXM727399) [side 2] + H2O (WATER) [side 1]
Mass and charge balanced. Transport between compartments.
Compounds:
- H(+) (MNXM1; mnx:PROTON), H, charge 1, SMILES [H+]
- ADP (MNXM40333; chebi:456216), C10H12N5O10P2, charge -3, SMILES NC1=NC=NC2=C1N=CN2[C@@H]1O[C@H](COP(=O)([O-])OP(=O)([O-])[O-])[C@@H](O)[C@H]1O
- estrone 3-sulfate (MNXM727399; chebi:60050), C18H21O5S, charge -1, SMILES C[C@]12CC[C@@H]3C4=C(C=C(OS(=O)(=O)[O-])C=C4)CC[C@H]3[C@@H]1CCC2=O
- phosphate (MNXM9; chebi:43474), HO4P, charge -2, SMILES [H]OP(=O)([O-])[O-]
- ATP (MNXM3; chebi:30616), C10H12N5O13P3, charge -4, SMILES NC1=NC=NC2=C1N=CN2[C@@H]1O[C@H](COP(=O)([O-])OP(=O)([O-])OP(=O)([O-])[O-])[C@@H](O)[C@H]1O
- H2O (WATER; mnx:WATER), H2O, charge 0, SMILES [H]O[H]

The same reaction in each source database:
- BiGG ESTRSABCtc (Estrone-Sulphate Transport by ABCa8): ADP C10H12N5O10P2 [cytosol] + H+ [cytosol] + Phosphate [cytosol] + Estrone 3-sulfate [cytosol] = ATP C10H12N5O13P3 [cytosol] + H2O H2O [cytosol] + Estrone 3-sulfate [extracellular]
- VMH ESTRSABCtc: Water [cytosol] + ATP [cytosol] + estrone 3-sulfate(1-) [extracellular] => h [cytosol] + ADP [cytosol] + hydrogenphosphate [cytosol] + estrone 3-sulfate(1-) [cytosol]
